N-(30-hydroxytriacontanoyl)-phytosphingosine (cpd47619) in ModelSEED biochemistry

formula C48H97NO5, charge 0, mass 768.298; SMILES CCCCCCCCCCCCCC[C@@H](O)[C@@H](O)[C@H](CO)NC(=O)CCCCCCCCCCCCCCCCCCCCCCCCCCCCCO; InChIKey XCTXKJISGYZHIJ-QSYYFJFSSA-N

Synonyms: (4R)-N-(30-hydroxytriacontanoyl)-4-hydroxysphinganine

MetaCyc CPD-22029

Formed in:
- Phytosphingosine + 30-hydroxytriacontanoyl-CoA <=> CoA + H+ + N-(30-hydroxytriacontanoyl)-phytosphingosine (rxn58921)
Consumed in:
- Triglyceride + N-(30-hydroxytriacontanoyl)-phytosphingosine <=> Diacylglycerides + ceramide E(C30:0)OP(C18:0) (rxn59900)